Organism: Homo sapiens

Steps in order:

(1) Formation of CD8:Nef:AP-2 Complex:v-ATPase Complex
AP-2 Complex [cytosol] + ATP6V1H [plasma membrane] + CD8:Nef Complex [plasma membrane] -> CD8:Nef:AP-2 Complex:v-ATPase Complex [plasma membrane]
The presence of Nef accelerates endocytosis and lysosomal degradation of the transmembrane glycoprotein CD8. Nef facilitates a cascade of protein interactions that ultimately result in the degradation of internalized CD8 protein. The final set of protein interactions that direct Nef to the beta-subunit of the COPI coatomers are at this time unclear.
A number of sites within Nef are proposed to be required for CD8 down-regulation, the myristoylation signal and N-terminal anchor regions, the C-terminal flexible loop, and amino acid positions 57 to 58. Consistent with all reported Nef functions, the myristoylation signal was found to be essential for CD8 down-modulation. The flexible loop contains a dileucine-based internalization motif, which is flanked by acidic clusters and is involved in enhanced internalization of the Nef-CD4 complex.
Where:
  AP-2 Complex = complex of AP2S1, Adaptor protein complex 2 (AP-2) large adaptins, AP2M1, AP2B1
  Adaptor protein complex 2 (AP-2) large adaptins = any of AP2A2(1-939), AP2A1
  CD8:Nef Complex = complex of CD8B, myristoylated nef
  myristoylated nef: with N-myristoylglycine at 1
  CD8:Nef:AP-2 Complex:v-ATPase Complex = complex of AP-2 Complex, ATP6V1H, CD8:Nef Complex
Evidence (PubMed): 16103193
Leads to: step 2

(2) Internalization of the CD8:Nef:AP-2 Complex:v-ATPase Complex
CD8:Nef:AP-2 Complex:v-ATPase Complex [plasma membrane] -> Internalized CD8:Nef:Clathrin-Coated Pit Adapter Protein:v-ATPase [early endosome membrane]
The CD8alphabeta receptor is internalized via endocytosis.
Where:
  Internalized CD8:Nef:Clathrin-Coated Pit Adapter Protein:v-ATPase = complex of AP-2 Complex, CD8B, ATP6V1H, myristoylated nef
Evidence (PubMed): 16103193
Follows, from another pathway: Formation of CD4:Nef:AP-2 Complex:v-ATPase Complex
Leads to: step 3

(3) Degradation of CD8
Internalized CD8:Nef:Clathrin-Coated Pit Adapter Protein:v-ATPase [early endosome membrane] -> AP-2 Complex [cytosol] + ATP6V1H [cytosol] + myristoylated nef [cytosol]
Once the CD8alphabeta receptor has been internalized via endocytosis, the vesicles are targeted for lysosomal degradation.
Evidence (PubMed): 16103193
Follows, from another pathway: Internalization of the CD4:Nef:AP-2 Complex:v-ATPase Complex

Genes (7): AP2A1, AP2A2, AP2B1, AP2M1, AP2S1, ATP6V1H, CD8B
HIV-1 M:B_HXB2R genes: nef

Name of the pathway: Nef Mediated CD8 Down-regulation
Reactome R-HSA-182218; GO: negative regulation of defense response to virus (GO:0050687)

Part of: Nef-mediates down modulation of cell surface receptors by recruiting them to clathrin adapters

Human immunodeficiency virus (HIV) Nef is a membrane-associated protein decreasing surface expression of CD4, CD28, and major histocompatibility complex class I on infected cells. Nef also strongly down-modulates surface expression of the beta-chain of the CD8alphabeta receptor by accelerated endocytosis, while CD8 alpha-chain expression is less affected. Mutational analysis of the cytoplasmic tail of the CD8 beta-chain indicates that an FMK amino acid motif is critical for the Nef-induced endocytosis. Although independent of CD4, endocytosis of the CD8 beta-chain is abrogated by the same mutations in Nef that affect CD4 down-regulation, suggesting common molecular interactions. The ability to down-regulate the human CD8 beta-chain was conserved in HIV-1, HIV-2, and simian immunodeficiency virus SIVmac239 Nef and required an intact AP-2 complex.
Evidence (PubMed): 12032142, 16103193